(R)-2-(phosphomethyl)malate (cpd35694) in ModelSEED biochemistry

formula C5H6O8P, charge -3, mass 225.071; SMILES O=C([O-])CC(O)(CP(=O)([O-])O)C(=O)[O-]; InChIKey PHYKLCHCKYTLRX-RXMQYKEDSA-K

MetaCyc CPD-15963

Formed in:
- H2O + Acetyl-CoA + 3-Phosphonopyruvate => CoA + H+ + (R)-2-(phosphomethyl)malate (rxn48545, EC 2.3.3.19)
Consumed in:
- (R)-2-(phosphomethyl)malate <=> 3-phosphonomethylmalate (rxn42016)